Simulated predictions resulting from flux balance analysis were mapped onto reactions belonging to the Calvin-Benson cycle and photosynthetic reactions for mixotrophic growth
Flux balance analysis reveals acetate metabolism modulates cyclic electron flow and alternative glycolytic pathways in Chlamydomonas reinhardtii. Stephen P. Chapman, et al. Front Plant Sci. 2015;6:474. PMC4485056, Figure 5

Simulated predictions resulting from flux balance analysis were mapped onto reactions belonging to the Calvin-Benson cycle and photosynthetic reactions for mixotrophic growth. Absolute fluxes (mmol gdw−1 h−1) were categorized as low (<5 mmol gdw−1 h−1, thin blue arrow), medium, (>5–10 mmol gdw−1 h−1, red arrow) and high (>10 mmol gdw−1 h−1, thickest black arrows). The simulations revealed an input of flux from the pentose phosphate pathway into the Calvin-Benson cycle, and flux being diverted away from CO2 and into ribulose 5-phosphate. Calvin-Benson cycle fluxes were further maintained by triose phosphate entry into the cycle, originating from within the mitochondrion. Upon inspection of photosynthetic fluxes, a cycling of electrons around photosystem I into the plastoquinone pool was active, resulting in flux diversion from the production of NAPDH back into the electron transport chain at plastoquinone. As a result of electron re-direction, ATP production is increased. 1,3DPG, 3-Phospho-D-glyceroyl phosphate; 3PG, 3-Phospho-D-glycerate; 6PGC, 6-Phospho-Gluconate; ATPase, ATP synthase; ATPSH, ATP producing synthase; b6f, Cytochrome b6F; CEF, Cyclic Electron Flow; DHAP, Dihydroxyacetone phosphate; DM_o2D(u), Oxygen Demand; E4P, Erythrose 4-phosphate; F6P, Fructose 6-phosphate; FBA3hi, Sedoheptulose 1,7-bisphosphate D-glyceraldehyde-3-phosphate-lyase; FD, Feredoxin; FDP, Fructose 1,6-bisphosphate; FNORh, Ferredoxin-NADP+ Reductase; G3P, Glyceraldehyde 3-phosphate; GAPDHh, Glyceraldehyde 3-phosphate dehydrogenase; OPPP, Oxidative Pentose Phosphate Pathway; PC, Plastocyanin; PGDHh, 6-Phosphogluconate Dehydrogenase; PGKh, Phosphoglycerate kinase; PQ, Plastoquinone; PSI, Photosystem I; PSII, Photosystem II; R5P, Ribose 5-phosphate; RB15BP, Ribulose 1,5-bisphosphate; RPEh, Ribulose-5-Phosphate; RPIh, Ribose-5-phosphate isomerase; Ru5P, Ribulose 5-phosphate, 3-Epimerase; S17BP, Sedoheptulose 1,7-bisphosphate; S7P, Sedoheptulose 7-phosphate; TKT1h, transketolase 1; TPIh, triose phosphate isomerase; Xu5P, Xylulose 5-phosphate.
